Receptor: MUC1
Organism: Homo sapiens
Protein name: Mucin-1

Ligands in cell-cell communication lists:
- SIGLEC9 (Sialic acid-binding Ig-like lectin 9): listed by ConnectomeDB2025, ICELLNET (via LIANA), ICELLNET v2, NicheNet v2; PMID 27595232, 24045940
- ADAM17 (Disintegrin and metalloproteinase domain-containing protein 17): listed by CellTalkDB, LIANA consensus, NicheNet v2; PMID 12441351
- ICAM1 (Intercellular adhesion molecule 1): listed by CellTalkDB, LIANA consensus; PMID 22866263
- LGALS3 (Galectin-3): listed by ConnectomeDB2025; PMID 28731466
- MET (Hepatocyte growth factor receptor): listed by Cellinker (via LIANA)